Curated chemical-gene interactions, Comparative Toxicogenomics Database
Organism: Bos taurus

Interactions in context:
- ABCB1 protein affects the transport of the compound (PMID 15666293)
- ABCC1 protein affects the transport of the compound (PMID 15666293)

Compound: chlorcyclizine (MeSH C084597)
